Cysteine Metabolism in Escherichia coli str. K-12 substr. MG1655
Subsystem of iML1515, a genome-scale metabolic model of Escherichia coli str. K-12 substr. MG1655. It holds 14 reactions and 27 genes.

reaction | equation | compartment | EC | gene rule | PMID
SADT2: Sulfate adenyltransferase | ATP + GTP + H2O + Sulfate → Adenosine 5'-phosphosulfate + GDP + Phosphate + Diphosphate | cytosol | 2.7.7.4 | cysD [b2752] and cysN [b2751] | -
ADSK: Adenylyl-sulfate kinase | Adenosine 5'-phosphosulfate + ATP → ADP + H+ + 3'-Phosphoadenylyl sulfate | cytosol | 2.7.1.25 | cysC [b2750] | -
PAPSR: Phosphoadenylyl-sulfate reductase (thioredoxin) | 3'-Phosphoadenylyl sulfate + Reduced thioredoxin → 2 H+ + Adenosine 3',5'-bisphosphate + Sulfite + Oxidized thioredoxin | cytosol | 1.8.4.8 | (trxC [b2582] and cysH [b2762]) or (trxA [b3781] and cysH [b2762]) | -
BPNT: 3',5'-bisphosphate nucleotidase | H2O + Adenosine 3',5'-bisphosphate → AMP + Phosphate | cytosol | 3.1.3.7, 3.1.3.97 | cysQ [b4214] | -
SULR: Sulfite reductase (NADPH2) | 5 H+ + 3 NADPH + Sulfite → 3 H2O + Hydrogen sulfide + 3 NADP+ | cytosol | 1.8.1.2 | cysJ [b2764] and cysI [b2763] | -
CYSS: Cysteine synthase | O-Acetyl-L-serine + Hydrogen sulfide → Acetate + L-Cysteine + H+ | cytosol | 2.5.1.47, 2.5.1.65 | cysM [b2421] or cysK [b2414] | -
CYSDS: Cysteine Desulfhydrase | L-Cysteine + H2O → Hydrogen sulfide + Ammonium + Pyruvate | cytosol | 4.4.1.28, 4.4.1.8, 4.4.1.1 | metC [b3008] or tnaA [b3708] | -
CYSTA: Cysteine transaminase | 2-Oxoglutarate + L-Cysteine → L-Glutamate + Mercaptopyruvate | cytosol | 2.6.1.3, 2.6.1.1 | aspC [b0928] | -
MCPST: 3-mercaptopyruvate sulfurtransferase | Hydrogen cyanide + Mercaptopyruvate → H+ + Pyruvate + Thiocyanate | cytosol | 2.8.1.2 | sseA [b2521] | -
PAPSR2: Phosphoadenylyl-sulfate reductase (glutaredoxin) | Glutaredoxin (reduced) + 3'-Phosphoadenylyl sulfate → Glutaredoxin (oxidized) + 2 H+ + Adenosine 3',5'-bisphosphate + Sulfite | cytosol | 1.8.4.8 | (grxC [b3610] and cysH [b2762]) or (grxA [b0849] and cysH [b2762]) or (grxB [b1064] and cysH [b2762]) or (grxD [b1654] and cysH [b2762]) | -
SERAT: Serine O-acetyltransferase | Acetyl-CoA + L-Serine ⇌ O-Acetyl-L-serine + CoA | cytosol | 2.3.1.30 | cysE [b3607] | -
AMPTASECG: Alanyl aminopeptidase (cys-gly) | Cys Gly + H2O → L-Cysteine + Glycine | cytosol | 3.4.11.2, 3.4.13.18, 3.4.11.23, 3.4.11.1, 3.4.13.- | pepN [b0932] or pepA [b4260] or pepB [b2523] or pepD [b0237] | -
CYSSADS: L-cysteine sulfinic acid desulfurase | 3-Sulfino-L-alanine + 2 H+ → L-Alanine + Sulfur dioxide | cytosol | 4.1.1.12, 4.4.1.1 | csdA [b2810] or sufS [b1680] | -
CYSDDS: D-cysteine desulfhydrase | D-Cysteine + H2O → Hydrogen sulfide + Ammonium + Pyruvate | cytosol | 4.4.1.15 | dcyD [b1919] | -

Genes: metC, tnaA, cysD, cysN, cysE, cysM, cysK, cysQ, trxC, cysH, trxA, cysJ, cysI, cysC, sseA, pepN, pepA, pepB, pepD, grxC, grxA, grxB, grxD, csdA, sufS, dcyD, aspC